# Salicylic acid (JP19/USP)
KEGG drug D00097

Properties
  Formula: C7H6O3
  Exact mass: 138.0317
  Mol weight: 138.12

Efficacy
  Antifungal, Keratolytic

Interactions
  Transporter inhibition: SLC22A7

Class
  Transporter inhibitor
  DG02883  SLC22A7 inhibitor

Classification
  Anatomical Therapeutic Chemical (ATC) classification > D DERMATOLOGICALS > D01 ANTIFUNGALS FOR DERMATOLOGICAL USE > D01A ANTIFUNGALS FOR TOPICAL USE > D01AE Other antifungals for topical use > D01AE12 Salicylic acid
  Anatomical Therapeutic Chemical (ATC) classification > S SENSORY ORGANS > S01 OPHTHALMOLOGICALS > S01B ANTIINFLAMMATORY AGENTS > S01BC Antiinflammatory agents, non-steroids > S01BC08 Salicylic acid
  Therapeutic category of drugs in Japan > 2  Agents affecting individual organs > 26  Epidermides > 265  Antiparasitic dermatosis agents > 2652  Salicylic acids for external use
  Therapeutic category of drugs in Japan > 2  Agents affecting individual organs > 26  Epidermides > 266  Emollients > 2661  Organic acids
  Classification of Japanese OTC drugs > Agents for integumentary system > 56 Purulent skin remedies
  Classification of Japanese OTC drugs > Agents for integumentary system > 58 Ringworm drugs
  Classification of Japanese OTC drugs > Agents for integumentary system > 59 Skin emollient (incl. pus extrusion)
  Risk category of Japanese OTC drugs > Designated second-class OTC drugs > Inorganic and organic chemicals > Salicylic acid
  Risk category of Japanese OTC drugs > Second-class OTC drugs > Inorganic and organic chemicals > Salicylic acid
  Drug groups > Transporter inhibitor > DG02883  SLC22A7 inhibitor
  Drugs listed in the Japanese Pharmacopoeia > Chemicals
  Drug metabolizing enzymes and transporters [br08309.html] > Drug transporters

Comment
  Salicylic acid derivative
  Same as: C00805
  Therapeutic category: 2652 2661
  ATC code: D01AE12 S01BC08
  Product: D00097<JP>
  Product (mixture): D04800<JP> D08740<JP>

Cross-references
  CAS: 69-72-7
  PubChem: 7847165
  ChEBI: 16914
  PDB-CCD: SAL[PDBj]
  LigandBox: D00097
  J-GLOBAL: J2.370A
